# hsa-miR-194-3p

Organism: Homo sapiens
Source: miRTarBase
Content: experimentally tested microRNA to target interactions; genes are those of the organism named

Repressed targets with strong evidence (3):
- ARHGEF2 (Rho/Rac guanine nucleotide exchange factor 2): Luciferase reporter assay, qRT-PCR, Western blot; PMID 27573550
- CCND1 (cyclin D1): Luciferase reporter assay, Western blotting, RNA-seq, qRT-PCR, Flow cytometry; PMID 33605558
- MMP9 (matrix metallopeptidase 9): Luciferase reporter assay, Western blotting, qRT-PCR (site AGUGCCAUGUAAAUCCCACUGG); PMID 34239873

Weak evidence from HITS-CLIP, PMID 19536157 (4):
LOXL2 PSMC2 SLC7A14 SNAP25

Weak evidence from HITS-CLIP, PMID 23313552 (1):
PRDM10

Weak evidence from HITS-CLIP, PMID 23824327 (6):
- AASDHPPT (aminoadipate-semialdehyde dehydrogenase-phosphopantetheinyl transferase)
- DDA1 (DET1 and DDB1 associated 1)
- EMC2 (ER membrane protein complex subunit 2)
- EXOSC2 (exosome component 2)
- HYPK (huntingtin interacting protein K)
- LAT2 (linker for activation of T cells family member 2)

Weak evidence from HITS-CLIP, PMID 24906430 (2):
- KCNQ5 (potassium voltage-gated channel subfamily Q member 5)
- UBN2 (ubinuclein 2)

Weak evidence from HITS-CLIP, PMID 28735896 (2):
ITPA, SLC66A2

Weak evidence from PAR-CLIP, PMID 20371350 (9):
- SKI (SKI proto-oncogene)
- CNNM4 (cyclin and CBS domain divalent metal cation transport mediator 4)
- VPS37D (VPS37D subunit of ESCRT-I)
- EIF4EBP1 (eukaryotic translation initiation factor 4E binding protein 1)
- NCMAP (non-compact myelin associated protein)
- DLX2 (distal-less homeobox 2)
- NUFIP2 (nuclear FMR1 interacting protein 2)
- POLQ (DNA polymerase theta)
- ERI2 (ERI1 exoribonuclease family member 2)

Weak evidence from PAR-CLIP, PMID 21572407 (2):
BLOC1S4 NCBP3

Weak evidence from PAR-CLIP, PMID 22012620 (4):
CPT1A, FADS6, PPP1R10, ZBTB34

Weak evidence from PAR-CLIP, PMID 22100165 (3):
BDP1, CDH6, MACIR

Weak evidence from PAR-CLIP, PMID 22291592 (1):
- PADI1 (peptidyl arginine deiminase 1)

Weak evidence from PAR-CLIP, PMID 23446348 (5):
- UBBP4 (ubiquitin B pseudogene 4)
- IP6K1 (inositol hexakisphosphate kinase 1)
- WEE1 (WEE1 G2 checkpoint kinase)
- TXNIP (thioredoxin interacting protein)
- VPS37B (VPS37B subunit of ESCRT-I)

Weak evidence from PAR-CLIP, PMID 23592263 (57):
AP1S1 ATAD5 ATL3 ATP5F1A BMP3 BTBD3 CDC25A CDC5L CSNK1E DDI2 DDX19A DYNLL2 FSTL4 GPAT4 GPRASP3 HOXC4 ICOSLG KBTBD12 KLK10 LYPLAL1 METTL22 MKNK2 MRI1 NAA50 NDUFA2
NECAB3 NRG4 PFAS PLA2G2C POLR2D PPP1R15B PRR12 QRFPR RAB15 RAP1GDS1 RARA RGP1 SF3B3 SH3TC2 SHISA6 SLC38A2 SLC4A2 SLC7A5 SPATA13 SREK1IP1 SUMO1 SUV39H1 TAF8 TBC1D2B THEM6
TP53 TSR1 UST VGLL4 YWHAE ZBTB8B ZNF587

Weak evidence from PAR-CLIP, PMID 24398324 (2):
- EVI5 (ecotropic viral integration site 5)
- HSPB8 (heat shock protein family B (small) member 8)

Weak evidence from PAR-CLIP, PMID 26701625 (24):
- SEC61A1 (SEC61 translocon subunit alpha 1)
- HDGF (heparin binding growth factor)
- ESYT1 (extended synaptotagmin 1)
- CARM1 (coactivator associated arginine methyltransferase 1)
- NR1H2 (nuclear receptor subfamily 1 group H member 2)
- RAB11FIP4 (RAB11 family interacting protein 4)
- PHLDA3 (pleckstrin homology like domain family A member 3)
- HSP90AB1 (heat shock protein 90 alpha family class B member 1)
- ZBTB7A (zinc finger and BTB domain containing 7A)
- YARS1 (tyrosyl-tRNA synthetase 1)
- CDCP1 (CUB domain containing protein 1)
- NACC1 (nucleus accumbens associated 1)
- ARRB2 (arrestin beta 2)
- MAPK8IP3 (mitogen-activated protein kinase 8 interacting protein 3)
- TK1 (thymidine kinase 1)
- TRMU (tRNA mitochondrial 2-thiouridylase)
- PTPN1 (protein tyrosine phosphatase non-receptor type 1)
- GLG1 (golgi glycoprotein 1)
- ARPIN (actin related protein 2/3 complex inhibitor)
- NPLOC4 (NPL4 homolog, ubiquitin recognition factor)
- GPRC5A (G protein-coupled receptor class C group 5 member A)
- ADRM1 (ADRM1 26S proteasome ubiquitin receptor)
- ECE1 (endothelin converting enzyme 1)
- ALDH9A1 (aldehyde dehydrogenase 9 family member A1)

Weak evidence from PAR-CLIP, PMID 27292025 (9):
- GRK2 (G protein-coupled receptor kinase 2)
- DUSP2 (dual specificity phosphatase 2)
- TTC22 (tetratricopeptide repeat domain 22)
- ORC6 (origin recognition complex subunit 6)
- ISCU (iron-sulfur cluster assembly enzyme)
- LIPG (lipase G, endothelial type)
- MRPS23 (mitochondrial ribosomal protein S23)
- FBXO48 (F-box protein 48)
- MINK1 (misshapen like kinase 1)
